Reaction: O2 + 2-Oxohexanoate + Ampicillin <-> H2O + CO2 + Pentanoate + Cephalexin (SABIO-RK)

Streptomyces clavuligerus: deacetoxycephalosporin-C synthase (EC 1.14.20.1), cefE (P18548). Source: The Kinetic Properties of Various R258 Mutants of Deacetoxycephalosporin C Synthase (PMID 12631288).
  2-Oxohexanoate + Ampicillin + O2 => H2O + CO2 + Pentanoate + Cephalexin
  2-Oxohexanoate + O2 + Ampicillin => H2O + Pentanoate + CO2 + Cephalexin
  2-Oxohexanoate + Ampicillin + O2 => Pentanoate + H2O + Cephalexin + CO2
  O2 + Ampicillin + 2-Oxohexanoate => H2O + Cephalexin + CO2 + Pentanoate
  2-Oxohexanoate + O2 + Ampicillin => Cephalexin + H2O + Pentanoate + CO2
  O2 + 2-Oxohexanoate + Ampicillin => CO2 + H2O + Cephalexin + Pentanoate
  values for mutant R258K, pH 7.5, 22.0 °C: Km(Ampicillin) 0.024 M, kcat(Ampicillin) 0.009 s^-1, kcat/Km(Ampicillin) 0.4 M^-1 s^-1
  values for mutant R258H, pH 7.5, 22.0 °C: Km(Ampicillin) 0.0042 M, kcat(Ampicillin) 0.007 s^-1, kcat/Km(Ampicillin) 1.7 M^-1 s^-1
  values for mutant R258Q, pH 7.5, 22.0 °C: Km(Ampicillin) 0.0066 M, kcat(Ampicillin) 0.017 s^-1, kcat/Km(Ampicillin) 2.6 M^-1 s^-1
  values for mutant R258A, pH 7.5, 22.0 °C: Km(Ampicillin) 0.0042 M, kcat(Ampicillin) 0.008 s^-1, kcat/Km(Ampicillin) 1.8 M^-1 s^-1
  values for mutant R258L, pH 7.5, 22.0 °C: Km(Ampicillin) 0.0026 M, kcat(Ampicillin) 0.012 s^-1, kcat/Km(Ampicillin) 4.6 M^-1 s^-1
  values for mutant R258F, pH 7.5, 22.0 °C: Km(Ampicillin) 0.0019 M, kcat(Ampicillin) 0.012 s^-1, kcat/Km(Ampicillin) 6.3 M^-1 s^-1